MNXR182195: methane,quinol:oxygen oxidoreductase

Reaction: benzosemiquinone (MNXM1107635) + methanol (MNXM729799) + H2O (WATER) = hydroquinone (MNXM376) + O2 (MNXM735438) + methane (MNXM739586)
Not balanced or not checked.
Compounds:
- benzosemiquinone (MNXM1107635; chebi:17977), C6H5O2, charge 0, SMILES [O]C1=CC=C(O)C=C1
- methanol (MNXM729799; chebi:17790), CH4O, charge 0, SMILES [H]OC([H])([H])[H]
- H2O (WATER; mnx:WATER), H2O, charge 0, SMILES [H]O[H]
- hydroquinone (MNXM376; chebi:17594), C6H6O2, charge 0, SMILES OC1=CC=C(O)C=C1
- O2 (MNXM735438; chebi:15379), O2, charge 0, SMILES O=O
- methane (MNXM739586; chebi:16183), CH4, charge 0, SMILES [H]C([H])([H])[H]
EC numbers: 1.14.18.3 (methane monooxygenase (particulate))

The same reaction in each source database:
- ModelSEED rxn37114 (methane,quinol:oxygen oxidoreductase; RXN-12219.c.metaexp.BENZOSEMIQUINONE_HYDROQUINONE; methane monooxygenase (particulate)): O2 + H+ + Quinol + Methane = H2O + Methanol + p-Benzosemiquinone
- ModelSEED rxn37121 (methane,quinol:oxygen oxidoreductase; RXN-12219.e.metaexp.BENZOSEMIQUINONE_HYDROQUINONE; methane monooxygenase (particulate)): O2 + H+ + Quinol + Methane = H2O + Methanol + p-Benzosemiquinone
